PCB 180 (part 15 of 17)
Mus musculus, Comparative Toxicogenomics Database, MeSH C410127

- [2,4,4'-trichlorobiphenyl co-treated with 2,5,2',5'-tetrachlorobiphenyl co-treated with 2,4,5,2',5'-pentachlorobiphenyl co-treated with 2,2',3',4,4',5-hexachlorobiphenyl co-treated with 2,4,5,2',4',5'-hexachlorobiphenyl co-treated with PCB 180] results in increased expression of SPC25 mRNA (PMID 25510870)
- [2,4,4'-trichlorobiphenyl co-treated with 2,5,2',5'-tetrachlorobiphenyl co-treated with 2,4,5,2',5'-pentachlorobiphenyl co-treated with 2,2',3',4,4',5-hexachlorobiphenyl co-treated with 2,4,5,2',4',5'-hexachlorobiphenyl co-treated with PCB 180] results in decreased expression of SPCS2 mRNA (PMID 25510870)
- [2,4,4'-trichlorobiphenyl co-treated with 2,5,2',5'-tetrachlorobiphenyl co-treated with 2,4,5,2',5'-pentachlorobiphenyl co-treated with 2,2',3',4,4',5-hexachlorobiphenyl co-treated with 2,4,5,2',4',5'-hexachlorobiphenyl co-treated with PCB 180] results in increased expression of SPDL1 mRNA (PMID 25510870)
- [2,4,4'-trichlorobiphenyl co-treated with 2,5,2',5'-tetrachlorobiphenyl co-treated with 2,4,5,2',5'-pentachlorobiphenyl co-treated with 2,2',3',4,4',5-hexachlorobiphenyl co-treated with 2,4,5,2',4',5'-hexachlorobiphenyl co-treated with PCB 180] results in increased expression of SPEER4C1 mRNA (PMID 25510870)
- [2,4,4'-trichlorobiphenyl co-treated with 2,5,2',5'-tetrachlorobiphenyl co-treated with 2,4,5,2',5'-pentachlorobiphenyl co-treated with 2,2',3',4,4',5-hexachlorobiphenyl co-treated with 2,4,5,2',4',5'-hexachlorobiphenyl co-treated with PCB 180] results in increased expression of SPIN1 mRNA (PMID 25510870)
- [2,4,4'-trichlorobiphenyl co-treated with 2,5,2',5'-tetrachlorobiphenyl co-treated with 2,4,5,2',5'-pentachlorobiphenyl co-treated with 2,2',3',4,4',5-hexachlorobiphenyl co-treated with 2,4,5,2',4',5'-hexachlorobiphenyl co-treated with PCB 180] results in decreased expression of SPINT1 mRNA (PMID 25510870)
- [2,4,4'-trichlorobiphenyl co-treated with 2,5,2',5'-tetrachlorobiphenyl co-treated with 2,4,5,2',5'-pentachlorobiphenyl co-treated with 2,2',3',4,4',5-hexachlorobiphenyl co-treated with 2,4,5,2',4',5'-hexachlorobiphenyl co-treated with PCB 180] results in decreased expression of SPINT3 mRNA (PMID 25510870)
- [2,4,4'-trichlorobiphenyl co-treated with 2,5,2',5'-tetrachlorobiphenyl co-treated with 2,4,5,2',5'-pentachlorobiphenyl co-treated with 2,2',3',4,4',5-hexachlorobiphenyl co-treated with 2,4,5,2',4',5'-hexachlorobiphenyl co-treated with PCB 180] results in decreased expression of SPINT4 mRNA (PMID 25510870)
- [2,4,4'-trichlorobiphenyl co-treated with 2,5,2',5'-tetrachlorobiphenyl co-treated with 2,4,5,2',5'-pentachlorobiphenyl co-treated with 2,2',3',4,4',5-hexachlorobiphenyl co-treated with 2,4,5,2',4',5'-hexachlorobiphenyl co-treated with PCB 180] results in decreased expression of SPOCK1 mRNA (PMID 25510870)
- [2,4,4'-trichlorobiphenyl co-treated with 2,5,2',5'-tetrachlorobiphenyl co-treated with 2,4,5,2',5'-pentachlorobiphenyl co-treated with 2,2',3',4,4',5-hexachlorobiphenyl co-treated with 2,4,5,2',4',5'-hexachlorobiphenyl co-treated with PCB 180] results in decreased expression of SPOCK3 mRNA (PMID 25510870)
- [2,4,4'-trichlorobiphenyl co-treated with 2,5,2',5'-tetrachlorobiphenyl co-treated with 2,4,5,2',5'-pentachlorobiphenyl co-treated with 2,2',3',4,4',5-hexachlorobiphenyl co-treated with 2,4,5,2',4',5'-hexachlorobiphenyl co-treated with PCB 180] results in decreased expression of SPON1 mRNA (PMID 25510870)
- [2,4,4'-trichlorobiphenyl co-treated with 2,5,2',5'-tetrachlorobiphenyl co-treated with 2,4,5,2',5'-pentachlorobiphenyl co-treated with 2,2',3',4,4',5-hexachlorobiphenyl co-treated with 2,4,5,2',4',5'-hexachlorobiphenyl co-treated with PCB 180] results in decreased expression of SPOP mRNA (PMID 25510870)
- [2,4,4'-trichlorobiphenyl co-treated with 2,5,2',5'-tetrachlorobiphenyl co-treated with 2,4,5,2',5'-pentachlorobiphenyl co-treated with 2,2',3',4,4',5-hexachlorobiphenyl co-treated with 2,4,5,2',4',5'-hexachlorobiphenyl co-treated with PCB 180] results in decreased expression of SPRR2F mRNA (PMID 25510870)
- [2,4,4'-trichlorobiphenyl co-treated with 2,5,2',5'-tetrachlorobiphenyl co-treated with 2,4,5,2',5'-pentachlorobiphenyl co-treated with 2,2',3',4,4',5-hexachlorobiphenyl co-treated with 2,4,5,2',4',5'-hexachlorobiphenyl co-treated with PCB 180] results in decreased expression of SPRR2J-PS mRNA (PMID 25510870)
- [2,4,4'-trichlorobiphenyl co-treated with 2,5,2',5'-tetrachlorobiphenyl co-treated with 2,4,5,2',5'-pentachlorobiphenyl co-treated with 2,2',3',4,4',5-hexachlorobiphenyl co-treated with 2,4,5,2',4',5'-hexachlorobiphenyl co-treated with PCB 180] results in increased expression of SPTA1 mRNA (PMID 25510870)
- [2,4,4'-trichlorobiphenyl co-treated with 2,5,2',5'-tetrachlorobiphenyl co-treated with 2,4,5,2',5'-pentachlorobiphenyl co-treated with 2,2',3',4,4',5-hexachlorobiphenyl co-treated with 2,4,5,2',4',5'-hexachlorobiphenyl co-treated with PCB 180] results in decreased expression of SPTLC3 mRNA (PMID 25510870)
- [2,4,4'-trichlorobiphenyl co-treated with 2,5,2',5'-tetrachlorobiphenyl co-treated with 2,4,5,2',5'-pentachlorobiphenyl co-treated with 2,2',3',4,4',5-hexachlorobiphenyl co-treated with 2,4,5,2',4',5'-hexachlorobiphenyl co-treated with PCB 180] results in decreased expression of SRGAP2 mRNA (PMID 25510870)
- [2,4,4'-trichlorobiphenyl co-treated with 2,5,2',5'-tetrachlorobiphenyl co-treated with 2,4,5,2',5'-pentachlorobiphenyl co-treated with 2,2',3',4,4',5-hexachlorobiphenyl co-treated with 2,4,5,2',4',5'-hexachlorobiphenyl co-treated with PCB 180] results in increased expression of SRRM4 mRNA (PMID 25510870)
- [2,4,4'-trichlorobiphenyl co-treated with 2,5,2',5'-tetrachlorobiphenyl co-treated with 2,4,5,2',5'-pentachlorobiphenyl co-treated with 2,2',3',4,4',5-hexachlorobiphenyl co-treated with 2,4,5,2',4',5'-hexachlorobiphenyl co-treated with PCB 180] results in increased expression of SRSF6 mRNA (PMID 25510870)
- [2,4,4'-trichlorobiphenyl co-treated with 2,5,2',5'-tetrachlorobiphenyl co-treated with 2,4,5,2',5'-pentachlorobiphenyl co-treated with 2,2',3',4,4',5-hexachlorobiphenyl co-treated with 2,4,5,2',4',5'-hexachlorobiphenyl co-treated with PCB 180] results in decreased expression of SSTR3 mRNA (PMID 25510870)
- [2,4,4'-trichlorobiphenyl co-treated with 2,5,2',5'-tetrachlorobiphenyl co-treated with 2,4,5,2',5'-pentachlorobiphenyl co-treated with 2,2',3',4,4',5-hexachlorobiphenyl co-treated with 2,4,5,2',4',5'-hexachlorobiphenyl co-treated with PCB 180] results in increased expression of ST6GAL1 mRNA (PMID 25510870)
- [2,4,4'-trichlorobiphenyl co-treated with 2,5,2',5'-tetrachlorobiphenyl co-treated with 2,4,5,2',5'-pentachlorobiphenyl co-treated with 2,2',3',4,4',5-hexachlorobiphenyl co-treated with 2,4,5,2',4',5'-hexachlorobiphenyl co-treated with PCB 180] results in decreased expression of ST6GALNAC6 mRNA (PMID 25510870)
- [2,4,4'-trichlorobiphenyl co-treated with 2,5,2',5'-tetrachlorobiphenyl co-treated with 2,4,5,2',5'-pentachlorobiphenyl co-treated with 2,2',3',4,4',5-hexachlorobiphenyl co-treated with 2,4,5,2',4',5'-hexachlorobiphenyl co-treated with PCB 180] results in increased expression of ST8SIA2 mRNA (PMID 25510870)
- [2,4,4'-trichlorobiphenyl co-treated with 2,5,2',5'-tetrachlorobiphenyl co-treated with 2,4,5,2',5'-pentachlorobiphenyl co-treated with 2,2',3',4,4',5-hexachlorobiphenyl co-treated with 2,4,5,2',4',5'-hexachlorobiphenyl co-treated with PCB 180] results in decreased expression of ST8SIA5 mRNA (PMID 25510870)
- [2,4,4'-trichlorobiphenyl co-treated with 2,5,2',5'-tetrachlorobiphenyl co-treated with 2,4,5,2',5'-pentachlorobiphenyl co-treated with 2,2',3',4,4',5-hexachlorobiphenyl co-treated with 2,4,5,2',4',5'-hexachlorobiphenyl co-treated with PCB 180] results in increased expression of STAB2 mRNA (PMID 25510870)
- [2,4,5,2',4',5'-hexachlorobiphenyl co-treated with PCB 180] results in decreased phosphorylation of STAT3 protein (PMID 24978599)
- [2,4,5,2',5'-pentachlorobiphenyl co-treated with 2,4,5,2',4',5'-hexachlorobiphenyl co-treated with PCB 180] results in decreased phosphorylation of STAT3 protein (PMID 24978599)
- [2,4,4'-trichlorobiphenyl co-treated with 2,5,2',5'-tetrachlorobiphenyl co-treated with 2,4,5,2',5'-pentachlorobiphenyl co-treated with 2,2',3',4,4',5-hexachlorobiphenyl co-treated with 2,4,5,2',4',5'-hexachlorobiphenyl co-treated with PCB 180] results in increased expression of STIL mRNA (PMID 25510870)
- [2,4,4'-trichlorobiphenyl co-treated with 2,5,2',5'-tetrachlorobiphenyl co-treated with 2,4,5,2',5'-pentachlorobiphenyl co-treated with 2,2',3',4,4',5-hexachlorobiphenyl co-treated with 2,4,5,2',4',5'-hexachlorobiphenyl co-treated with PCB 180] results in decreased expression of STK35 mRNA (PMID 25510870)
- [2,4,4'-trichlorobiphenyl co-treated with 2,5,2',5'-tetrachlorobiphenyl co-treated with 2,4,5,2',5'-pentachlorobiphenyl co-treated with 2,2',3',4,4',5-hexachlorobiphenyl co-treated with 2,4,5,2',4',5'-hexachlorobiphenyl co-treated with PCB 180] results in increased expression of STK38 mRNA (PMID 25510870)
- [2,4,4'-trichlorobiphenyl co-treated with 2,5,2',5'-tetrachlorobiphenyl co-treated with 2,4,5,2',5'-pentachlorobiphenyl co-treated with 2,2',3',4,4',5-hexachlorobiphenyl co-treated with 2,4,5,2',4',5'-hexachlorobiphenyl co-treated with PCB 180] results in decreased expression of STRIP2 mRNA (PMID 25510870)
- [2,4,4'-trichlorobiphenyl co-treated with 2,5,2',5'-tetrachlorobiphenyl co-treated with 2,4,5,2',5'-pentachlorobiphenyl co-treated with 2,2',3',4,4',5-hexachlorobiphenyl co-treated with 2,4,5,2',4',5'-hexachlorobiphenyl co-treated with PCB 180] results in decreased expression of STX1B mRNA (PMID 25510870)
- [2,4,4'-trichlorobiphenyl co-treated with 2,5,2',5'-tetrachlorobiphenyl co-treated with 2,4,5,2',5'-pentachlorobiphenyl co-treated with 2,2',3',4,4',5-hexachlorobiphenyl co-treated with 2,4,5,2',4',5'-hexachlorobiphenyl co-treated with PCB 180] results in decreased expression of STXBP5L mRNA (PMID 25510870)
- [2,4,4'-trichlorobiphenyl co-treated with 2,5,2',5'-tetrachlorobiphenyl co-treated with 2,4,5,2',5'-pentachlorobiphenyl co-treated with 2,2',3',4,4',5-hexachlorobiphenyl co-treated with 2,4,5,2',4',5'-hexachlorobiphenyl co-treated with PCB 180] results in decreased expression of SULT2B1 mRNA (PMID 25510870)
- [2,4,4'-trichlorobiphenyl co-treated with 2,5,2',5'-tetrachlorobiphenyl co-treated with 2,4,5,2',5'-pentachlorobiphenyl co-treated with 2,2',3',4,4',5-hexachlorobiphenyl co-treated with 2,4,5,2',4',5'-hexachlorobiphenyl co-treated with PCB 180] results in increased expression of SUPT20 mRNA (PMID 25510870)
- [2,4,4'-trichlorobiphenyl co-treated with 2,5,2',5'-tetrachlorobiphenyl co-treated with 2,4,5,2',5'-pentachlorobiphenyl co-treated with 2,2',3',4,4',5-hexachlorobiphenyl co-treated with 2,4,5,2',4',5'-hexachlorobiphenyl co-treated with PCB 180] results in decreased expression of SUSD4 mRNA (PMID 25510870)
- [2,4,4'-trichlorobiphenyl co-treated with 2,5,2',5'-tetrachlorobiphenyl co-treated with 2,4,5,2',5'-pentachlorobiphenyl co-treated with 2,2',3',4,4',5-hexachlorobiphenyl co-treated with 2,4,5,2',4',5'-hexachlorobiphenyl co-treated with PCB 180] results in decreased expression of SV2C mRNA (PMID 25510870)
- [2,4,4'-trichlorobiphenyl co-treated with 2,5,2',5'-tetrachlorobiphenyl co-treated with 2,4,5,2',5'-pentachlorobiphenyl co-treated with 2,2',3',4,4',5-hexachlorobiphenyl co-treated with 2,4,5,2',4',5'-hexachlorobiphenyl co-treated with PCB 180] results in decreased expression of SVS4 mRNA (PMID 25510870)
- [2,4,4'-trichlorobiphenyl co-treated with 2,5,2',5'-tetrachlorobiphenyl co-treated with 2,4,5,2',5'-pentachlorobiphenyl co-treated with 2,2',3',4,4',5-hexachlorobiphenyl co-treated with 2,4,5,2',4',5'-hexachlorobiphenyl co-treated with PCB 180] results in decreased expression of SYCP1-PS1 mRNA (PMID 25510870)
- [2,4,4'-trichlorobiphenyl co-treated with 2,5,2',5'-tetrachlorobiphenyl co-treated with 2,4,5,2',5'-pentachlorobiphenyl co-treated with 2,2',3',4,4',5-hexachlorobiphenyl co-treated with 2,4,5,2',4',5'-hexachlorobiphenyl co-treated with PCB 180] results in increased expression of SYNE2 mRNA (PMID 25510870)
- [2,4,4'-trichlorobiphenyl co-treated with 2,5,2',5'-tetrachlorobiphenyl co-treated with 2,4,5,2',5'-pentachlorobiphenyl co-treated with 2,2',3',4,4',5-hexachlorobiphenyl co-treated with 2,4,5,2',4',5'-hexachlorobiphenyl co-treated with PCB 180] results in increased expression of SYT10 mRNA (PMID 25510870)
- [2,4,4'-trichlorobiphenyl co-treated with 2,5,2',5'-tetrachlorobiphenyl co-treated with 2,4,5,2',5'-pentachlorobiphenyl co-treated with 2,2',3',4,4',5-hexachlorobiphenyl co-treated with 2,4,5,2',4',5'-hexachlorobiphenyl co-treated with PCB 180] results in decreased expression of SYT2 mRNA (PMID 25510870)
- [2,4,4'-trichlorobiphenyl co-treated with 2,5,2',5'-tetrachlorobiphenyl co-treated with 2,4,5,2',5'-pentachlorobiphenyl co-treated with 2,2',3',4,4',5-hexachlorobiphenyl co-treated with 2,4,5,2',4',5'-hexachlorobiphenyl co-treated with PCB 180] results in decreased expression of SYTL5 mRNA (PMID 25510870)
- [2,4,4'-trichlorobiphenyl co-treated with 2,5,2',5'-tetrachlorobiphenyl co-treated with 2,4,5,2',5'-pentachlorobiphenyl co-treated with 2,2',3',4,4',5-hexachlorobiphenyl co-treated with 2,4,5,2',4',5'-hexachlorobiphenyl co-treated with PCB 180] results in decreased expression of TAC1 mRNA (PMID 25510870)
- [2,4,4'-trichlorobiphenyl co-treated with 2,5,2',5'-tetrachlorobiphenyl co-treated with 2,4,5,2',5'-pentachlorobiphenyl co-treated with 2,2',3',4,4',5-hexachlorobiphenyl co-treated with 2,4,5,2',4',5'-hexachlorobiphenyl co-treated with PCB 180] results in increased expression of TACC3 mRNA (PMID 25510870)
- [2,4,4'-trichlorobiphenyl co-treated with 2,5,2',5'-tetrachlorobiphenyl co-treated with 2,4,5,2',5'-pentachlorobiphenyl co-treated with 2,2',3',4,4',5-hexachlorobiphenyl co-treated with 2,4,5,2',4',5'-hexachlorobiphenyl co-treated with PCB 180] results in decreased expression of TACSTD2 mRNA (PMID 25510870)
- [2,4,4'-trichlorobiphenyl co-treated with 2,5,2',5'-tetrachlorobiphenyl co-treated with 2,4,5,2',5'-pentachlorobiphenyl co-treated with 2,2',3',4,4',5-hexachlorobiphenyl co-treated with 2,4,5,2',4',5'-hexachlorobiphenyl co-treated with PCB 180] results in increased expression of TANC1 mRNA (PMID 25510870)
- [2,4,4'-trichlorobiphenyl co-treated with 2,5,2',5'-tetrachlorobiphenyl co-treated with 2,4,5,2',5'-pentachlorobiphenyl co-treated with 2,2',3',4,4',5-hexachlorobiphenyl co-treated with 2,4,5,2',4',5'-hexachlorobiphenyl co-treated with PCB 180] results in decreased expression of TAS1R3 mRNA (PMID 25510870)
- [2,4,4'-trichlorobiphenyl co-treated with 2,5,2',5'-tetrachlorobiphenyl co-treated with 2,4,5,2',5'-pentachlorobiphenyl co-treated with 2,2',3',4,4',5-hexachlorobiphenyl co-treated with 2,4,5,2',4',5'-hexachlorobiphenyl co-treated with PCB 180] results in decreased expression of TAS2R119 mRNA (PMID 25510870)
- [2,4,4'-trichlorobiphenyl co-treated with 2,5,2',5'-tetrachlorobiphenyl co-treated with 2,4,5,2',5'-pentachlorobiphenyl co-treated with 2,2',3',4,4',5-hexachlorobiphenyl co-treated with 2,4,5,2',4',5'-hexachlorobiphenyl co-treated with PCB 180] results in decreased expression of TATDN1 mRNA (PMID 25510870)
- [2,4,4'-trichlorobiphenyl co-treated with 2,5,2',5'-tetrachlorobiphenyl co-treated with 2,4,5,2',5'-pentachlorobiphenyl co-treated with 2,2',3',4,4',5-hexachlorobiphenyl co-treated with 2,4,5,2',4',5'-hexachlorobiphenyl co-treated with PCB 180] results in increased expression of TBATA mRNA (PMID 25510870)
- [2,4,4'-trichlorobiphenyl co-treated with 2,5,2',5'-tetrachlorobiphenyl co-treated with 2,4,5,2',5'-pentachlorobiphenyl co-treated with 2,2',3',4,4',5-hexachlorobiphenyl co-treated with 2,4,5,2',4',5'-hexachlorobiphenyl co-treated with PCB 180] results in decreased expression of TBC1D20 mRNA (PMID 25510870)
- [2,4,4'-trichlorobiphenyl co-treated with 2,5,2',5'-tetrachlorobiphenyl co-treated with 2,4,5,2',5'-pentachlorobiphenyl co-treated with 2,2',3',4,4',5-hexachlorobiphenyl co-treated with 2,4,5,2',4',5'-hexachlorobiphenyl co-treated with PCB 180] results in decreased expression of TBC1D21 mRNA (PMID 25510870)
- [2,4,4'-trichlorobiphenyl co-treated with 2,5,2',5'-tetrachlorobiphenyl co-treated with 2,4,5,2',5'-pentachlorobiphenyl co-treated with 2,2',3',4,4',5-hexachlorobiphenyl co-treated with 2,4,5,2',4',5'-hexachlorobiphenyl co-treated with PCB 180] results in decreased expression of TBC1D32 mRNA (PMID 25510870)
- [2,4,4'-trichlorobiphenyl co-treated with 2,5,2',5'-tetrachlorobiphenyl co-treated with 2,4,5,2',5'-pentachlorobiphenyl co-treated with 2,2',3',4,4',5-hexachlorobiphenyl co-treated with 2,4,5,2',4',5'-hexachlorobiphenyl co-treated with PCB 180] results in increased expression of TBC1D4 mRNA (PMID 25510870)
- [2,4,4'-trichlorobiphenyl co-treated with 2,5,2',5'-tetrachlorobiphenyl co-treated with 2,4,5,2',5'-pentachlorobiphenyl co-treated with 2,2',3',4,4',5-hexachlorobiphenyl co-treated with 2,4,5,2',4',5'-hexachlorobiphenyl co-treated with PCB 180] results in increased expression of TBCK mRNA (PMID 25510870)
- [2,4,4'-trichlorobiphenyl co-treated with 2,5,2',5'-tetrachlorobiphenyl co-treated with 2,4,5,2',5'-pentachlorobiphenyl co-treated with 2,2',3',4,4',5-hexachlorobiphenyl co-treated with 2,4,5,2',4',5'-hexachlorobiphenyl co-treated with PCB 180] results in decreased expression of TCERG1L mRNA (PMID 25510870)
- [2,4,4'-trichlorobiphenyl co-treated with 2,5,2',5'-tetrachlorobiphenyl co-treated with 2,4,5,2',5'-pentachlorobiphenyl co-treated with 2,2',3',4,4',5-hexachlorobiphenyl co-treated with 2,4,5,2',4',5'-hexachlorobiphenyl co-treated with PCB 180] results in increased expression of TCHP mRNA (PMID 25510870)
- [2,4,4'-trichlorobiphenyl co-treated with 2,5,2',5'-tetrachlorobiphenyl co-treated with 2,4,5,2',5'-pentachlorobiphenyl co-treated with 2,2',3',4,4',5-hexachlorobiphenyl co-treated with 2,4,5,2',4',5'-hexachlorobiphenyl co-treated with PCB 180] results in increased expression of TCL1B4 mRNA (PMID 25510870)
- [2,4,4'-trichlorobiphenyl co-treated with 2,5,2',5'-tetrachlorobiphenyl co-treated with 2,4,5,2',5'-pentachlorobiphenyl co-treated with 2,2',3',4,4',5-hexachlorobiphenyl co-treated with 2,4,5,2',4',5'-hexachlorobiphenyl co-treated with PCB 180] results in decreased expression of TCRA-V2.6 mRNA (PMID 25510870)
- [2,4,4'-trichlorobiphenyl co-treated with 2,5,2',5'-tetrachlorobiphenyl co-treated with 2,4,5,2',5'-pentachlorobiphenyl co-treated with 2,2',3',4,4',5-hexachlorobiphenyl co-treated with 2,4,5,2',4',5'-hexachlorobiphenyl co-treated with PCB 180] results in decreased expression of TCRB-J mRNA (PMID 25510870)
- [2,4,4'-trichlorobiphenyl co-treated with 2,5,2',5'-tetrachlorobiphenyl co-treated with 2,4,5,2',5'-pentachlorobiphenyl co-treated with 2,2',3',4,4',5-hexachlorobiphenyl co-treated with 2,4,5,2',4',5'-hexachlorobiphenyl co-treated with PCB 180] results in decreased expression of TCSTV3 mRNA (PMID 25510870)
- [2,4,4'-trichlorobiphenyl co-treated with 2,5,2',5'-tetrachlorobiphenyl co-treated with 2,4,5,2',5'-pentachlorobiphenyl co-treated with 2,2',3',4,4',5-hexachlorobiphenyl co-treated with 2,4,5,2',4',5'-hexachlorobiphenyl co-treated with PCB 180] results in increased expression of TDRD6 mRNA (PMID 25510870)
- [2,4,4'-trichlorobiphenyl co-treated with 2,5,2',5'-tetrachlorobiphenyl co-treated with 2,4,5,2',5'-pentachlorobiphenyl co-treated with 2,2',3',4,4',5-hexachlorobiphenyl co-treated with 2,4,5,2',4',5'-hexachlorobiphenyl co-treated with PCB 180] results in increased expression of TEAD2 mRNA (PMID 25510870)
- [2,4,4'-trichlorobiphenyl co-treated with 2,5,2',5'-tetrachlorobiphenyl co-treated with 2,4,5,2',5'-pentachlorobiphenyl co-treated with 2,2',3',4,4',5-hexachlorobiphenyl co-treated with 2,4,5,2',4',5'-hexachlorobiphenyl co-treated with PCB 180] results in decreased expression of TESC mRNA (PMID 25510870)
- [2,4,4'-trichlorobiphenyl co-treated with 2,5,2',5'-tetrachlorobiphenyl co-treated with 2,4,5,2',5'-pentachlorobiphenyl co-treated with 2,2',3',4,4',5-hexachlorobiphenyl co-treated with 2,4,5,2',4',5'-hexachlorobiphenyl co-treated with PCB 180] results in increased expression of TESCL mRNA (PMID 25510870)
- [2,4,4'-trichlorobiphenyl co-treated with 2,5,2',5'-tetrachlorobiphenyl co-treated with 2,4,5,2',5'-pentachlorobiphenyl co-treated with 2,2',3',4,4',5-hexachlorobiphenyl co-treated with 2,4,5,2',4',5'-hexachlorobiphenyl co-treated with PCB 180] results in decreased expression of TESMIN mRNA (PMID 25510870)
- [2,4,4'-trichlorobiphenyl co-treated with 2,5,2',5'-tetrachlorobiphenyl co-treated with 2,4,5,2',5'-pentachlorobiphenyl co-treated with 2,2',3',4,4',5-hexachlorobiphenyl co-treated with 2,4,5,2',4',5'-hexachlorobiphenyl co-treated with PCB 180] results in decreased expression of TEX2 mRNA (PMID 25510870)
- [2,4,4'-trichlorobiphenyl co-treated with 2,5,2',5'-tetrachlorobiphenyl co-treated with 2,4,5,2',5'-pentachlorobiphenyl co-treated with 2,2',3',4,4',5-hexachlorobiphenyl co-treated with 2,4,5,2',4',5'-hexachlorobiphenyl co-treated with PCB 180] results in decreased expression of TEX22 mRNA (PMID 25510870)
- [2,4,4'-trichlorobiphenyl co-treated with 2,5,2',5'-tetrachlorobiphenyl co-treated with 2,4,5,2',5'-pentachlorobiphenyl co-treated with 2,2',3',4,4',5-hexachlorobiphenyl co-treated with 2,4,5,2',4',5'-hexachlorobiphenyl co-treated with PCB 180] results in increased expression of TEX30 mRNA (PMID 25510870)
- [2,4,4'-trichlorobiphenyl co-treated with 2,5,2',5'-tetrachlorobiphenyl co-treated with 2,4,5,2',5'-pentachlorobiphenyl co-treated with 2,2',3',4,4',5-hexachlorobiphenyl co-treated with 2,4,5,2',4',5'-hexachlorobiphenyl co-treated with PCB 180] results in increased expression of TFAP2C mRNA (PMID 25510870)
- [2,4,4'-trichlorobiphenyl co-treated with 2,5,2',5'-tetrachlorobiphenyl co-treated with 2,4,5,2',5'-pentachlorobiphenyl co-treated with 2,2',3',4,4',5-hexachlorobiphenyl co-treated with 2,4,5,2',4',5'-hexachlorobiphenyl co-treated with PCB 180] results in increased expression of TFEC mRNA (PMID 25510870)
- [2,4,4'-trichlorobiphenyl co-treated with 2,5,2',5'-tetrachlorobiphenyl co-treated with 2,4,5,2',5'-pentachlorobiphenyl co-treated with 2,2',3',4,4',5-hexachlorobiphenyl co-treated with 2,4,5,2',4',5'-hexachlorobiphenyl co-treated with PCB 180] results in decreased expression of TFF3 mRNA (PMID 25510870)
- [2,4,4'-trichlorobiphenyl co-treated with 2,5,2',5'-tetrachlorobiphenyl co-treated with 2,4,5,2',5'-pentachlorobiphenyl co-treated with 2,2',3',4,4',5-hexachlorobiphenyl co-treated with 2,4,5,2',4',5'-hexachlorobiphenyl co-treated with PCB 180] results in increased expression of TGFBRAP1 mRNA (PMID 25510870)
- [2,4,4'-trichlorobiphenyl co-treated with 2,5,2',5'-tetrachlorobiphenyl co-treated with 2,4,5,2',5'-pentachlorobiphenyl co-treated with 2,2',3',4,4',5-hexachlorobiphenyl co-treated with 2,4,5,2',4',5'-hexachlorobiphenyl co-treated with PCB 180] results in decreased expression of TGM6 mRNA (PMID 25510870)
- [2,4,4'-trichlorobiphenyl co-treated with 2,5,2',5'-tetrachlorobiphenyl co-treated with 2,4,5,2',5'-pentachlorobiphenyl co-treated with 2,2',3',4,4',5-hexachlorobiphenyl co-treated with 2,4,5,2',4',5'-hexachlorobiphenyl co-treated with PCB 180] results in decreased expression of THEM6 mRNA (PMID 25510870)
- [2,4,4'-trichlorobiphenyl co-treated with 2,5,2',5'-tetrachlorobiphenyl co-treated with 2,4,5,2',5'-pentachlorobiphenyl co-treated with 2,2',3',4,4',5-hexachlorobiphenyl co-treated with 2,4,5,2',4',5'-hexachlorobiphenyl co-treated with PCB 180] results in decreased expression of THNSL2 mRNA (PMID 25510870)
- [2,4,4'-trichlorobiphenyl co-treated with 2,5,2',5'-tetrachlorobiphenyl co-treated with 2,4,5,2',5'-pentachlorobiphenyl co-treated with 2,2',3',4,4',5-hexachlorobiphenyl co-treated with 2,4,5,2',4',5'-hexachlorobiphenyl co-treated with PCB 180] results in increased expression of THPO mRNA (PMID 25510870)
- [2,4,4'-trichlorobiphenyl co-treated with 2,5,2',5'-tetrachlorobiphenyl co-treated with 2,4,5,2',5'-pentachlorobiphenyl co-treated with 2,2',3',4,4',5-hexachlorobiphenyl co-treated with 2,4,5,2',4',5'-hexachlorobiphenyl co-treated with PCB 180] results in decreased expression of THY1 mRNA (PMID 25510870)
- [2,4,4'-trichlorobiphenyl co-treated with 2,5,2',5'-tetrachlorobiphenyl co-treated with 2,4,5,2',5'-pentachlorobiphenyl co-treated with 2,2',3',4,4',5-hexachlorobiphenyl co-treated with 2,4,5,2',4',5'-hexachlorobiphenyl co-treated with PCB 180] results in increased expression of TIA1 mRNA (PMID 25510870)
- [2,4,4'-trichlorobiphenyl co-treated with 2,5,2',5'-tetrachlorobiphenyl co-treated with 2,4,5,2',5'-pentachlorobiphenyl co-treated with 2,2',3',4,4',5-hexachlorobiphenyl co-treated with 2,4,5,2',4',5'-hexachlorobiphenyl co-treated with PCB 180] results in increased expression of TICRR mRNA (PMID 25510870)
- [2,4,4'-trichlorobiphenyl co-treated with 2,5,2',5'-tetrachlorobiphenyl co-treated with 2,4,5,2',5'-pentachlorobiphenyl co-treated with 2,2',3',4,4',5-hexachlorobiphenyl co-treated with 2,4,5,2',4',5'-hexachlorobiphenyl co-treated with PCB 180] results in increased expression of TIE1 mRNA (PMID 25510870)
- [2,4,4'-trichlorobiphenyl co-treated with 2,5,2',5'-tetrachlorobiphenyl co-treated with 2,4,5,2',5'-pentachlorobiphenyl co-treated with 2,2',3',4,4',5-hexachlorobiphenyl co-treated with 2,4,5,2',4',5'-hexachlorobiphenyl co-treated with PCB 180] results in increased expression of TIMELESS mRNA (PMID 25510870)
- [2,4,4'-trichlorobiphenyl co-treated with 2,5,2',5'-tetrachlorobiphenyl co-treated with 2,4,5,2',5'-pentachlorobiphenyl co-treated with 2,2',3',4,4',5-hexachlorobiphenyl co-treated with 2,4,5,2',4',5'-hexachlorobiphenyl co-treated with PCB 180] results in decreased expression of TIMM10B mRNA (PMID 25510870)
- [2,4,4'-trichlorobiphenyl co-treated with 2,5,2',5'-tetrachlorobiphenyl co-treated with 2,4,5,2',5'-pentachlorobiphenyl co-treated with 2,2',3',4,4',5-hexachlorobiphenyl co-treated with 2,4,5,2',4',5'-hexachlorobiphenyl co-treated with PCB 180] results in decreased expression of TIMM8B mRNA (PMID 25510870)
- [2,4,4'-trichlorobiphenyl co-treated with 2,5,2',5'-tetrachlorobiphenyl co-treated with 2,4,5,2',5'-pentachlorobiphenyl co-treated with 2,2',3',4,4',5-hexachlorobiphenyl co-treated with 2,4,5,2',4',5'-hexachlorobiphenyl co-treated with PCB 180] results in decreased expression of TIMMDC1 mRNA (PMID 25510870)
- [2,4,4'-trichlorobiphenyl co-treated with 2,5,2',5'-tetrachlorobiphenyl co-treated with 2,4,5,2',5'-pentachlorobiphenyl co-treated with 2,2',3',4,4',5-hexachlorobiphenyl co-treated with 2,4,5,2',4',5'-hexachlorobiphenyl co-treated with PCB 180] results in decreased expression of TIMP4 mRNA (PMID 25510870)
- [2,4,4'-trichlorobiphenyl co-treated with 2,5,2',5'-tetrachlorobiphenyl co-treated with 2,4,5,2',5'-pentachlorobiphenyl co-treated with 2,2',3',4,4',5-hexachlorobiphenyl co-treated with 2,4,5,2',4',5'-hexachlorobiphenyl co-treated with PCB 180] results in increased expression of TK1 mRNA (PMID 25510870)
- [2,4,4'-trichlorobiphenyl co-treated with 2,5,2',5'-tetrachlorobiphenyl co-treated with 2,4,5,2',5'-pentachlorobiphenyl co-treated with 2,2',3',4,4',5-hexachlorobiphenyl co-treated with 2,4,5,2',4',5'-hexachlorobiphenyl co-treated with PCB 180] results in decreased expression of TLL1 mRNA (PMID 25510870)
- [2,4,4'-trichlorobiphenyl co-treated with 2,5,2',5'-tetrachlorobiphenyl co-treated with 2,4,5,2',5'-pentachlorobiphenyl co-treated with 2,2',3',4,4',5-hexachlorobiphenyl co-treated with 2,4,5,2',4',5'-hexachlorobiphenyl co-treated with PCB 180] results in decreased expression of TLN2 mRNA (PMID 25510870)
- [2,4,4'-trichlorobiphenyl co-treated with 2,5,2',5'-tetrachlorobiphenyl co-treated with 2,4,5,2',5'-pentachlorobiphenyl co-treated with 2,2',3',4,4',5-hexachlorobiphenyl co-treated with 2,4,5,2',4',5'-hexachlorobiphenyl co-treated with PCB 180] results in decreased expression of TLR11 mRNA (PMID 25510870)
- [2,4,5,2',4',5'-hexachlorobiphenyl co-treated with PCB 180 co-treated with 2,4,5,2',5'-pentachlorobiphenyl] inhibits the reaction [Lipopolysaccharides results in increased expression of TLR4 mRNA] (PMID 26141388)
- [2,4,5,2',4',5'-hexachlorobiphenyl co-treated with PCB 180] inhibits the reaction [Lipopolysaccharides results in increased expression of TLR4 mRNA] (PMID 26141388)
- [2,4,5,2',5'-pentachlorobiphenyl co-treated with PCB 180] inhibits the reaction [Lipopolysaccharides results in increased expression of TLR4 mRNA] (PMID 26141388)
- PCB 180 inhibits the reaction [Lipopolysaccharides results in increased expression of TLR4 mRNA] (PMID 26141388)
- [2,4,4'-trichlorobiphenyl co-treated with 2,5,2',5'-tetrachlorobiphenyl co-treated with 2,4,5,2',5'-pentachlorobiphenyl co-treated with 2,2',3',4,4',5-hexachlorobiphenyl co-treated with 2,4,5,2',4',5'-hexachlorobiphenyl co-treated with PCB 180] results in decreased expression of TM4SF20 mRNA (PMID 25510870)
- [2,4,4'-trichlorobiphenyl co-treated with 2,5,2',5'-tetrachlorobiphenyl co-treated with 2,4,5,2',5'-pentachlorobiphenyl co-treated with 2,2',3',4,4',5-hexachlorobiphenyl co-treated with 2,4,5,2',4',5'-hexachlorobiphenyl co-treated with PCB 180] results in decreased expression of TM6SF2 mRNA (PMID 25510870)
- [2,4,4'-trichlorobiphenyl co-treated with 2,5,2',5'-tetrachlorobiphenyl co-treated with 2,4,5,2',5'-pentachlorobiphenyl co-treated with 2,2',3',4,4',5-hexachlorobiphenyl co-treated with 2,4,5,2',4',5'-hexachlorobiphenyl co-treated with PCB 180] results in increased expression of TMED5 mRNA (PMID 25510870)
- [2,4,4'-trichlorobiphenyl co-treated with 2,5,2',5'-tetrachlorobiphenyl co-treated with 2,4,5,2',5'-pentachlorobiphenyl co-treated with 2,2',3',4,4',5-hexachlorobiphenyl co-treated with 2,4,5,2',4',5'-hexachlorobiphenyl co-treated with PCB 180] results in increased expression of TMED9 mRNA (PMID 25510870)
